Fur regulon
Bacillus amyloliquefaciens FZB42, RegPrecise 3

Biological process: Iron homeostasis
Effector: Iron ion, (Fe2+)
Regulator family: FUR
Regulator locus tag: RBAM_021640
Regulog: Fur - Bacillales
Regulator type: Transcription factor
Regulation mode: repressor
Size: 36 genes in 21 operons
Method: comparative genomics reconstruction; positions are relative to the first gene's start codon

Regulated operons:
- miaB-ymcA. Site: ATTGATTCTTATTCTCAAT at -111 (score 5.3). Genes: miaB (RBAM_016850): (dimethylallyl)adenosine tRNA methylthiotransferase; ymcA (RBAM_016860): Uncharacterized protein involved in biofilm formation.
- ykuN-ykuO-ykuP. Sites: AATGAAAATCATTATCATT at -70 (score 6.5); AATGAAAATCATTATCAAT at -33 (score 6.5). Genes: ykuN (RBAM_013920): Flavodoxin; ykuO (RBAM_013930): BNR-repeat containing protein; ykuP (RBAM_013940): Flavodoxin.
- fur. Site: TTTTAGAATGATTATCACA at -118 (score 4.8). Genes: fur (RBAM_021640): Transcriptional regulator for iron transport and metabolism, Fur family.
- btr. Site: AATGATAACAGTTATCATT at -50 (score 5.6). Genes: btr (RBAM_002130): Transcriptional regulator of Fe-bacillibactin uptake, AraC family.
- ycgT. Site: ATTGATATTGATTCTCAAT at -60 (score 6.1). Genes: ycgT (RBAM_003480): Thioredoxin reductase (EC 1.8.1.9).
- yclN-yclO-yclP-yclQ. Site: GTTGATAATGATAATCATT at -87 (score 5.9). Genes: yclN (RBAM_004050): Iron compound ABC uptake transporter permease protein; yclO (RBAM_004060): Iron compound ABC uptake transporter permease protein; yclP (RBAM_004070): Iron compound ABC uptake transporter ATP-binding protein; yclQ (RBAM_004080): Iron compound ABC uptake transporter substrate-binding protein.
- yfhC. Site: AATGATAATCATTTTCATT at -40 (score 6.5). Genes: yfhC (RBAM_008550): Putative nitroreductase family protein.
- yhfQ. Site: AATGATAATGAATATCATT at -72 (score 6.4). Genes: yhfQ (RBAM_010510): Putative iron(III) dicitrate-binding lipoprotein.
- fhuD. Sites: AATGATAATGATTATCAAT at -187 (score 6.7); ACTGATAATGATTCTCTTT at -51 (score 5.5). Genes: fhuD (RBAM_030440): Ferrichrome-binding periplasmic protein precursor (TC 3.A.1.14.3).
- fhuB-fhuG-fhuC. Sites: AAAGAGAATCATTATCAGT at -185 (score 5.5); ATTGATAATCATTATCATT at -49 (score 6.7). Genes: fhuB (RBAM_030430): Ferrichrome transport system permease protein FhuB (TC 3.A.1.14.3); fhuG (RBAM_030420): Ferrichrome transport system permease protein FhuG; fhuC (RBAM_030410): Ferrichrome transport ATP-binding protein FhuC (TC 3.A.1.14.3).
- feuA-feuB-feuC-ybbA. Site: ATTGATAATAGTTATCAAT at -38 (score 6.1). Genes: feuA (RBAM_002120): Fe3+-bacillibactin ABC transporter substrate-binding protein; feuB (RBAM_002110): Fe3+-bacillibactin ABC transporter permease; feuC (RBAM_002100): Fe3+-bacillibactin ABC transporter permease; ybbA (RBAM_002090): Putative iron-chelator esterase.
- besA. Site: ATTGAAAATCATTATCAAT at -61 (score 6.5). Genes: besA (RBAM_029060): Trilactone hydrolase [bacillibactin] siderophore.
- fer. Site: TGTGATAAGCATTCTCAAT at -141 (score 5.2). Genes: fer (RBAM_021190): Ferredoxin.
- ypbR. Sites: ATTGAAAATCATTCTCAAT at -349 (score 6.2); TATGAAAATGATTCTCATT at -314 (score 5.8). Genes: ypbR (RBAM_020180): Putative GTP-binding protein.
- ydbN. Site: ACTGATAATGATTCTCAAT at -208 (score 6.1). Genes: ydbN (RBAM_004860): Hypothetical protein.
- dhbA-dhbC-dhbE-dhbB-dhbF. Site: AATGATAATCATTATCAAT at -53 (score 6.7). Genes: dhbA (RBAM_029050): 2,3-dihydro-2,3-dihydroxybenzoate dehydrogenase (EC 1.3.1.28); dhbC (RBAM_029040): Isochorismate synthase (EC 5.4.4.2); dhbE (RBAM_029030): 2,3-dihydroxybenzoate-AMP ligase (EC 2.7.7.58); dhbB (RBAM_029020): Isochorismatase (EC 3.3.2.1); dhbF (RBAM_029010): Siderophore 2,3-dihydroxybenzoate-glycine-threonine trimeric ester bacillibactin synthetase.
- ywjA. Site: ATTGAGAAATATTATCATT at -47 (score 5.7). Genes: ywjA (RBAM_034370): Multidrug resistance ABC transporter ATP-binding and permease protein.
- yusV. Site: ATTGATAATGATATTCAGA at -124 (score 5.5). Genes: yusV (RBAM_030060): Iron(III)-siderophore transporter (ATP binding component).
- yumC. Site: ATTAATAACAATTTTCAAT at -35 (score 5.2). Genes: yumC (RBAM_029160): Ferredoxin--NADP reductase 2.
- yxeB. Site: AATGATAATCATTATCACT at -36 (score 6.5). Genes: yxeB (RBAM_036560): Fe3+-hydroxamate ABC transporter substrate-binding protein.
- yetG. Site: TTTGAGAATCATTTTCATT at -47 (score 5.8). Genes: yetG (RBAM_007300): Putative monooxygenase.
